Operon: dcuSR
Species: Escherichia coli K-12 MG1655
Database: RegulonDB 14.5
Location: 4349315-4351662, reverse strand
Promoter sequences: the transcription start is the capital letter

Genes in order:
1. dcuS (b4125): sensor histidine kinase DcuS
2. dcuR (b4124): DNA-binding transcriptional activator DcuR

Transcription units:
- dcuR, from promoter dcuRp (sigma70), start -531 from dcuR, sequence acgatcccacgaatttatgaataaattgcatgtgattctcggattattgcatctgaagagTtataagcagttggaagatta; activated by CRP-cyclic-AMP. Unrated evidence.
- dcuS, dcuR, from promoter dcuSp (sigma70), start -23 from dcuS, sequence atatagccaatcattcttactccctttgaattacccgcctcatcagagataatgcttaagAaatttgtcacacaaggaagc; activated by FNR; repressed by NarL-phosphorylated. Weak evidence, PMID 12754220, 15995204, 19789137, 17618229.
